Organism: Homo sapiens
Source: miRTarBase
Content: experimentally tested microRNA to target interactions; genes are those of the organism named

Weak evidence from HITS-CLIP, PMID 19536157 (8):
- AKR7A2 (aldo-keto reductase family 7 member A2)
- PDE6B (phosphodiesterase 6B)
- GRAP2 (GRB2 related adaptor protein 2)
- POLQ (DNA polymerase theta)
- PRKX (protein kinase cAMP-dependent X-linked catalytic subunit)
- TMEM11 (transmembrane protein 11)
- SIGLEC8 (sialic acid binding Ig like lectin 8)
- C1GALT1C1 (C1GALT1 specific chaperone 1)

Weak evidence from HITS-CLIP, PMID 23313552 (27):
GGA2 ZNF460 ZNF486 PLGLB2 LUZP2 UBE2D3 HSPA6 ZNF33A KIAA1328 NCKAP1 ELP3 ATXN2 MMP17 CTSS PLGLB1 SLC2A1 CYB561 ORMDL2 CPS1 MICA UQCR11 ALDH1B1 GOLGA1 NEK4 FPR1
CPT1A ZNF737

Weak evidence from HITS-CLIP, PMID 23824327 (56):
ZNF677, FAM241A, CHMP1B, GTF2H5, DSTYK, RPL7L1, FAM153B, RNF216, PLCE1, PIGS, MRE11, MACC1, ZNF106, FEM1A, COMMD2, NT5C2, MPV17L, AP1S3, TLCD2, TRAPPC3L, LRRC58, WEE1, SFR1, ZDHHC15, LPAR2,
KDSR, TIMM50, LZIC, LILRA2, ACTR2, IMP4, TNS4, KCNMB1, NOM1, CEP76, RILPL1, GP2, PCCB, TOP3A, SNAP29, PACS1, PIGO, HMGB1, PAQR5, PEX26, TMEM59, MRPL17, SIAH3, TLN1, GALNT6,
ZNF716, METTL21A, TRAPPC2, RDH13, GRWD1, RNF157

Weak evidence from HITS-CLIP, PMID 24906430 (6):
- DARS2 (aspartyl-tRNA synthetase 2, mitochondrial)
- RNF149 (ring finger protein 149)
- RRP36 (ribosomal RNA processing 36)
- STPG1 (sperm tail PG-rich repeat containing 1)
- TMOD3 (tropomodulin 3)
- ZKSCAN1 (zinc finger with KRAB and SCAN domains 1)

Weak evidence from HITS-CLIP, PMID 27418678 (2):
CYP4V2, MDM4

Weak evidence from PAR-CLIP, PMID 20371350 (6):
FEN1 RPL18A IFRD2 SCML2 IER5 DNAJC10

Weak evidence from PAR-CLIP, PMID 21572407 (13):
IGF2BP3, RNF41, TGFBR2, CDKN1A, CHIC1, H2AZ1, COLEC10, ENPP4, ABRACL, KLF13, GATA6, PIP5K1A, YARS1

Weak evidence from PAR-CLIP, PMID 22012620 (7):
- OPRL1 (opioid related nociceptin receptor 1)
- LEFTY1 (left-right determination factor 1)
- B3GALT5 (beta-1,3-galactosyltransferase 5)
- LGSN (lengsin, lens protein with glutamine synthetase domain)
- CMSS1 (cms1 ribosomal small subunit homolog)
- FANCA (FA complementation group A)
- NUP37 (nucleoporin 37)

Weak evidence from PAR-CLIP, PMID 22100165 (3):
- ASTN1 (astrotactin 1)
- P2RX7 (purinergic receptor P2X 7)
- SH3BP5L (SH3 binding domain protein 5 like)

Weak evidence from PAR-CLIP, PMID 23446348 (9):
ZNF264 POLR1D HMGB2 ALG10B TARP TRIM72 PRKAR2A SCO1 BRIX1

Weak evidence from PAR-CLIP, PMID 23592263 (20):
- ACTB (actin beta)
- ARPP19 (cAMP regulated phosphoprotein 19)
- BBC3 (BCL2 binding component 3)
- CES2 (carboxylesterase 2)
- DCAF7 (DDB1 and CUL4 associated factor 7)
- H3-3B (H3.3 histone B)
- H3-5 (H3.5 histone)
- LCLAT1 (lysocardiolipin acyltransferase 1)
- LRRC20 (leucine rich repeat containing 20)
- MAPK1 (mitogen-activated protein kinase 1)
- NUFIP2 (nuclear FMR1 interacting protein 2)
- POLR1F (RNA polymerase I subunit F)
- PPIA (peptidylprolyl isomerase A)
- RGL2 (ral guanine nucleotide dissociation stimulator like 2)
- RPH3AL (rabphilin 3A like (without C2 domains))
- SLC26A2 (solute carrier family 26 member 2)
- SLFN12L (schlafen family member 12 like)
- TTLL1 (TTL family tubulin polyglutamylase complex subunit L1)
- TUBB2A (tubulin beta 2A class IIa)
- ZBTB7A (zinc finger and BTB domain containing 7A)

Weak evidence from PAR-CLIP, PMID 24398324 (5):
- BTG2 (BTG anti-proliferation factor 2)
- CTBP1 (C-terminal binding protein 1)
- NBPF11 (NBPF member 11)
- NCOA3 (nuclear receptor coactivator 3)
- SEMA4C (semaphorin 4C)

Weak evidence from PAR-CLIP, PMID 26701625 (18):
CAPN15, CDC25B, CLDN4, ELFN2, FBXL18, HIC2, ID3, LMNB2, LYPLA2, NACC1, PLD3, POLE, POLE3, RBM38, TOLLIP, TUBB, ZCCHC4, ZNF609

Weak evidence from PAR-CLIP, PMID 27292025 (24):
BAIAP2L1, CCNT1, CENPI, CGNL1, CLPB, ERCC1, FAM227A, GON7, GTF3C6, IKZF3, LMAN2L, MYOM2, PCNX2, PIK3CD, PLEKHG3, RFC2, SKP1, SPPL2A, TMEM154, TMEM169, TMT1A, USP9X, ZNF490, ZNF556

microRNA: hsa-miR-544b
